Organism: Mus musculus

Ligands in cell-cell communication lists:
Vegfc (Vascular endothelial growth factor C): listed by Cain 2020, LIANA mouse consensus, OmniPath ligrecextra, Skelly 2018; PMID 32196115
Fgf2 (Fibroblast growth factor 2): listed by CellTalkDB, ConnectomeDB2025; inferred from the human pair; PMID 23264596
Pdgfb (Platelet-derived growth factor subunit B): listed by NicheNet v1; predicted
Vegfa (Vascular endothelial growth factor A, long form): listed by NicheNet v1; predicted

Receptor: Lyve1
Protein name: Lymphatic vessel endothelial hyaluronic acid receptor 1